NAD
Salmo salar, Comparative Toxicogenomics Database, MeSH D009243

Effects on cell and tissue processes:
- [Dichlorodiphenyl Dichloroethylene affects NAD metabolic process] which results in increased abundance of NAD, in Hepatocytes, Cells, Cultured (PMID 29148584)
